Simplified diagram of eicosanoid synthesis
Factors Influencing the Eicosanoids Synthesis In Vivo . Jarosław Szefel, et al. Biomed Res Int. 2015;2015:690692. PMC4377373, F1

Simplified diagram of eicosanoid synthesis. The α-linolenic and linoleic acids are substrates for the synthesis of AA, EPA, and DHA which are added at the sn-2 position to lysophospholipids (via the Lands cycle) or to glycerophospholipids (via the Kennedy pathway). The AAs, EPAs, and DHAs that were released from glycerophospholipids by the PLA(2) are substrates for COX, LOX, cytochrome (CYP), and other enzymes involved in the eicosanoid synthesis.
